Organism: Bos taurus
Type: enzyme
General function: Carbohydrate transport and metabolism

Associated metabolites
Zinc

Protein: MAN2C1 protein (gene MAN2C1, UniProt A8YXY9, BMDBP02450)